Reaction: 6 Fe(II)-[cytochrome c] (MNXM1090057) + S-sulfosulfanyl-L-cysteinyl-[SoxY protein] (MNXM1090857) = S-disulfanyl-L-cysteinyl-[SoxY protein] (MNXM1090856) + 6 Fe(III)-[cytochrome c] (MNXM1090881) + 3 H2O (WATER)
Not balanced or not checked.
Compounds:
- Fe(II)-[cytochrome c] (MNXM1090057; rheaG:10350)
- S-sulfosulfanyl-L-cysteinyl-[SoxY protein] (MNXM1090857; rheaG:14328)
- S-disulfanyl-L-cysteinyl-[SoxY protein] (MNXM1090856; rheaG:14327)
- Fe(III)-[cytochrome c] (MNXM1090881; rheaG:14399)
- H2O (WATER; mnx:WATER), H2O, charge 0, SMILES [H]O[H]

The same reaction in each source database:
- Rhea: S-disulfanyl-L-cysteinyl-[SoxY protein] + 6 Fe(III)-[cytochrome c] + 3 H2O = S-sulfosulfanyl-L-cysteinyl-[SoxY protein] + 6 Fe(II)-[cytochrome c] + 7 H(+)

Names: S-disulfanyl-L-cysteine oxidoreductase
EC numbers: 1.8.2.6 (S-disulfanyl-L-cysteine oxidoreductase)
Source identifiers: Rhea 16993
MetaNetX MNXR165844
